MNXR129826: gentamicin 3-N-acetyltransferase

Reaction: acetyl-CoA (MNXM1104266) + gentamicin C1a (MNXM736476) = N3'-Acetylgentamicin C1a (MNXM168625) + CoA (MNXM727276)
Not balanced or not checked.
Compounds:
- acetyl-CoA (MNXM1104266; chebi:57288), C23H34N7O17P3S, charge -4, SMILES CC(=O)SCCNC(=O)CCNC(=O)[C@H](O)C(C)(C)COP(=O)([O-])OP(=O)([O-])OC[C@H]1O[C@@H](N2C=NC3=C2N=CN=C3N)[C@H](O)[C@@H]1OP(=O)([O-])[O-]
- gentamicin C1a (MNXM736476; chebi:58530), C19H44N5O7, charge 5, SMILES C[NH2+][C@@H]1[C@@H](O)[C@@H](O[C@@H]2[C@@H](O)[C@H](O[C@H]3O[C@H](C[NH3+])CC[C@H]3[NH3+])[C@@H]([NH3+])C[C@H]2[NH3+])OC[C@]1(C)O
- N3'-Acetylgentamicin C1a (MNXM168625; sabiorkM:25495)
- CoA (MNXM727276; chebi:57287), C21H32N7O16P3S, charge -4, SMILES CC(C)(COP(=O)([O-])OP(=O)([O-])OC[C@H]1O[C@@H](N2C=NC3=C2N=CN=C3N)[C@H](O)[C@@H]1OP(=O)([O-])[O-])[C@@H](O)C(=O)NCCC(=O)NCCS
EC numbers: 2.3.1.60 (gentamicin 3-N-acetyltransferase)

The same reaction in each source database:
- SABIO-RK 10554: Acetyl-CoA + Gentamicin C1a = Coenzyme A + N3'-Acetylgentamicin C1a
